MNXR173116: ITP:D-fructose-6-phosphate 1-phosphotransferase

Reaction: ITP (MNXM1103428) + beta-D-fructose 6-phosphate (MNXM1107898) = IDP (MNXM1104559) + beta-D-fructose 1,6-bisphosphate (MNXM1364229) + H(+) (MNXM1)
Mass and charge balanced.
EC numbers: 2.7.1.11 (6-phosphofructokinase)

The same reaction in each source database:
- BiGG ID6P: D-Fructose 1,6-bisphosphate + H+ + IDP C10H11N4O11P2 = D-Fructose 6-phosphate + ITP C10H11N4O14P3
- KEGG R00770 (ITP:D-fructose-6-phosphate 1-phosphotransferase): ITP + D-Fructose 6-phosphate <=> IDP + D-Fructose 1,6-bisphosphate
- ModelSEED rxn00557 (ITP:D-fructose-6-phosphate 1-phosphotransferase; R00770): ITP + D-fructose-6-phosphate = H+ + IDP + D-fructose-1,6-bisphosphate
- ModelSEED rxn15066 (ITP:D-fructose-6-phosphate 1-phosphotransferase; R00770): ITP + beta-D-Fructose 6-phosphate = H+ + IDP + beta-D-Fructose 1,6-bisphosphate
